A logical model


Species
- Hh: levels 0-1; fixed
- Patched: symbol Ptc; levels 0-1. ﻿Hidalgo, A. and Ingham, P. (1990). Cell patterning in the Drosophila segment: spatial regulation of the segment polarity gene patched. Development 110, 291-301   In the embryo, the distribution of Hh is regulated by the receptor Patched (Ptc).  In the absence of Hh binding, Ptc suppresses the function of Smoothened (Smo) (Taipale et al., 2002).  ﻿Although Ptc represses gsb expression in row 4 cells, this regulatory interaction is absent in row 5 cells and both genes are expressed.  ﻿Although Ptc represses gsbexpression in row 4 cells, this regulatory interaction is absent in row 5 cells and b
- Smo: levels 0-1
- Pka: levels 0-1
- Ci: symbol Ci_act; levels 0-1. Cubitus interruptus (Ci) is the downstream transcription factor of Hh signalling (Hosono et al., 2003).  Ci exists in an activatory and an inhbitory forms.  Th node Ci here represents the activatory form. Hh signalling prmotes promotes the development of VM and FB via Ci (Azpiazu et al., 1996 ; Reichmann et al.,1998).
- Ci: symbol Ci_rep; levels 0-1. Cubitus interruptus (Ci) is the downstream transcription factor of Hh signalling (Hosono et al., 2003).  Ci exists in an activatory and an inhbitory forms.  Th node Ci here represents the activatory form. Hh signalling prmotes promotes the development of VM and FB via Ci (Azpiazu et al., 1996 ; Reichmann et al.,1998).
- Wg: levels 0-1; fixed
- Fz: levels 0-1
- Arm: levels 0-1
- Pan: levels 0-1
- Epidermal growth factor receptor: symbol Egfr; levels 0-1; fixed. DER (Drosophila Epidermal growth factor Receptor homolog), has been shown to fulfill multiple roles during  development. In the embryo, it plays a role in the establishment of ventral ectodermal fates and differentiation of the midline glial cells (Raz and Shilo, 1991, 1992), Malpighian tubule development (Baumann and Skaer, 1993), germ-band retraction, and head development (Schejter and Shilo, 1989; Clifford and Schiipbach 1990).  During imaginal disc development, DER was shown to be essential for the proliferation of disc cells (Clifford and  Schfpbach, 1990), vein and bristle formation in t
- Rolled or MAPK, dpERK: symbol Rl; levels 0-1. Rolled (RL) is essential to the proper functioning of the RAS signalling pathway. After phosphorylation by  DSOR1 and translocation in the nucleus, RL phosphorylates PNT, enabling it to activate pathway target genes.   Cells with a loss of function in rolled, as expected, produce the same cell-death phenotype as seen in an EGF loss of function [43]
- Pointed: symbol Pnt; levels 0-1
- pGro: levels 0-1
- Gro: levels 0-1
- wg: levels 0-1. ﻿Li, X,, and Nol], M. (2993). Role of the goosebezry gene in Drosw~hila ernbryos: Maintenance of wiug/es's expression by a wingles.~-gooseb¢r±y autoregulatory loop. EMBO [ 12, 4499-- 4509.
- en: levels 0-1
- hh: levels 0-1. Hh plays role in delimination of row 6 NBs.()
- vnd: levels 0-1. ﻿﻿vnd begins to exert its influence on Nb specification as early as the proneural cluster ﻿stage as, in addition to activation of AS-C (Skeath et al. 1994), it also controls activation of two other genes, hkb and svp, in the proneural clusters.   We find that in vnd embryos, intermediate column markers are ectopically expressed in the ventral column. Ind is detected in both ventral and intermediate column neuroectoderm (Fig. 3B; Table 1) and neuroblasts (Fig. 3E; Table 1), although because some ventral neuroblasts do not form in vnd embryos, the intermediate column neu- roblasts often shift to
- ind: levels 0-1
- Dr: levels 0-1. ﻿where the msh domain is patterned due to repression of dpp  Transient: The initial msh expression in the dorsal neuroectoderm was transient and largely disappeared by late stage 9  ﻿Strong repression of ind in dorsal neuro- ectodermal cells near the epidermal source of Dpp relieves Ind-dependent repression ofmsh in adorsal-most stripe ofneuroectodermal cells. Con- sistent with these genetic findings, biochemical studies have identified SEs mediating BMP re- pression in cis-regulatory modules (CRMs) of the msh versus ind genes. Mad/Med/Shn complexes bind with higher affinity to an SE site in t
- svp: levels 0-1. ﻿vnd controls activation of two other genes, hkb and svp, in the proneural clusters doi:10.1101/gad.12.22.3613Genes & Dev. 1998. 12: 3613-3624Cold Spring Harbor Laboratory Press ﻿normal svp expression is lack- ing in the mutant in the ventral proneural cluster c5-2 (A,B), also lacking is a svp- expressing Nb 5-2 (C,D); at stage 10, all the svp-expressing ventral Nbs 4-1, 5-2, and 7-1 are missing (E,F).
- ac: levels 0-1. ﻿﻿﻿﻿Arm and dTcf regulate the transcriptional activation of numerous target genes [3,8,9] (https://doi.org/10.1371/journal.pone.0003893)  Achaete (Ac) is repressed in the neurecto- derm and neuroblasts by Ind. We find that the ac protein is first expressed in a segmentally repeating pattern of clusters of 5-7 ectodermal cells arranged in columns along the ventral neuroectoderm. Even though 5-7 cells initially express ac protein only one, the NB, retains ac protein expression, while the other cells rapidly lose ac protein expression.    Genetic interaction and molecular experiments indicate tha
- hkb: levels 0-1. vnd controls activation of two other genes, hkb and svp, in the proneural clusters  ﻿Hh | Wg : Row 5 expression of hkb (just anterior to the Hh domain) is virtually unaffected by loss of hh.  This domain of expression is also normal in wg embryos, despite high levels of Wg in row 5.  hkb expression in row 5 is missing in embryos doubly mutant for wg and hh.  Wg and Hh are both able to activate hkb in this region, most likely via different pathways    The hkb gene is expressed in eight NBs from rows 1, 2, 4, 5, and 7, and earlier in the corresponding neuroectodermal cells (McDonald and Doe 1997
- NB7_1: levels 0-1. ﻿Targeted ectopic expression of Vnd promotes ventral-like fates in intermediate and dorsal Nbs and in their progeny
- NB7_4: levels 0-1. Beginning at stage 10, msh expression was re-initiated in many dorsal S3-S5 NBs and their putative neuroectodermal proneural clusters
- NB5_6: levels 0-1
- NB5_3: levels 0-1. ﻿Loss of ind function results in loss of intermediate-column neuroblasts and intermediate-column-derived neurons
- NB5_2: levels 0-1
- NB4_2: levels 0-1
- NB3_5: levels 0-1

Logical rules
- Patched: level 1 if not Hh; otherwise 0
   inputs: Hh (inhibits)
   PMID 12192414
- Smo: level 1 if not Ptc; otherwise 0
   inputs: Patched (inhibits)
- Pka: level 1 if not Smo; otherwise 0
   inputs: Smo (inhibits)
- Ci (Ci_act): level 1 if Smo and not en; otherwise 0
   inputs: en (inhibits), Smo (activates)
   PMID 8985186, PMID 9435291
- Ci (Ci_rep): level 1 if Pka and not en; otherwise 0
   inputs: Pka (activates), en (inhibits)
   PMID 8985186, PMID 9435291
- Fz: level 1 if Wg; otherwise 0
   inputs: Wg (activates)
- Arm: level 1 if Fz; otherwise 0
   inputs: Fz (activates)
- Pan: level 1 if Arm; otherwise 0
   inputs: Arm (activates)
- Rolled or MAPK, dpERK: level 1 if Egfr; otherwise 0
   inputs: Epidermal growth factor receptor (activates)
   PMID 16600911
- Pointed: level 1 if Rl; otherwise 0
   inputs: Rolled or MAPK, dpERK (activates)
- pGro: level 1 if Rl or pGro; otherwise 0
   inputs: pGro (activates), Rolled or MAPK, dpERK (activates)
- Gro: level 1 if not pGro; otherwise 0
   inputs: pGro (inhibits)
- wg: level 1 if (Ci_act or gsb) and not Ci_rep; otherwise 0
   inputs: Ci (Ci_act) (activates), Ci (Ci_rep) (inhibits)
- en: level 1 if Pan; otherwise 0
   inputs: Pan (activates)
- hh: level 1 if en and not Ci_rep; otherwise 0
   inputs: Ci (Ci_rep) (inhibits), en (activates)
- vnd: level 1 if Pnt and not ind; otherwise 0
   inputs: ind (inhibits), Pointed (activates)
- ind: level 1 if not vnd and not Gro; otherwise 0
   inputs: vnd (inhibits), Gro (inhibits)
- Dr: level 1 if not vnd and not ind; otherwise 0
   inputs: ind (inhibits), vnd (inhibits)
- svp: level 1 if vnd; otherwise 0
   inputs: vnd (activates)
- ac: level 1 if not ind and (vnd or Pan); otherwise 0
   inputs: ind (inhibits), Pan (activates), vnd (activates)
- hkb: level 1 if (wg or hh or vnd) and not en; otherwise 0
   inputs: vnd (activates), en (inhibits), hh (activates), wg (activates)
- NB7_1: level 1 if en and vnd and gsb and ac; otherwise 0
   inputs: vnd (activates), ac (activates), en (activates)
- NB7_4: level 1 if en and ac and Dr; otherwise 0
   inputs: Dr (activates), ac (activates), en (activates)
- NB5_6: level 1 if wg and Dr; otherwise 0
   inputs: Dr (activates), wg (activates)
- NB5_3: level 1 if wg and ind; otherwise 0
   inputs: ind (activates), wg (activates)
- NB5_2: level 1 if wg and vnd and svp; otherwise 0
   inputs: vnd (activates), wg (activates), svp (activates)
- NB4_2: level 1 if hkb and ind; otherwise 0
   inputs: ind (activates), hkb (activates)
- NB3_5: level 1 if ac and Dr; otherwise 0
   inputs: Dr (activates), ac (activates)

This is S2_25Nov (GINsim logical model, repository ozlembahar/devo-logic).